Curated chemical-gene interactions, Comparative Toxicogenomics Database
Organism: Mus musculus

The compound results in decreased expression of mRNA:
- Birc5, Casp3, Ccnb2, Ccne1, Nos2 (PMID 17163412)
- Ptch2, Ubc (PMID 39714734)

The compound results in increased expression of protein:
- Crebbp, Ppm1l, Tgfbr2 (PMID 39714734)
- Spp1, Tgm2 (PMID 21885873)
- Adrb2 (PMID 20061444)

The compound results in increased expression of mRNA:
- Cdkn1a (PMID 12117777)
- Csnk2a1 (PMID 39714734)
- Rn18s (PMID 17163412)

The compound results in decreased expression of protein:
- Il4, Il5 (PMID 12406821)
- Pcna (PMID 12117777)

Interactions in context:
- the compound inhibits the reaction [vinyl carbamate results in decreased expression of CDKN1A protein] (PMID 12117777)
- the compound inhibits the reaction [vinyl carbamate results in decreased expression of CDKN1B protein] (PMID 12117777)
- the compound inhibits the reaction [Ozone results in increased expression of CXCL8 protein] (PMID 28279894)
- Progesterone promotes the reaction [the compound inhibits the reaction [Ozone results in increased expression of CXCL8 protein]] (PMID 28279894)
- the compound inhibits the reaction [vinyl carbamate results in decreased methylation of IGF2 protein] (PMID 15824018)
- the compound inhibits the reaction [Ozone results in increased expression of IL17A protein] (PMID 28279894)
- Progesterone promotes the reaction [the compound inhibits the reaction [Ozone results in increased expression of IL17A protein]] (PMID 28279894)
- the compound inhibits the reaction [Ozone results in increased expression of IL1B protein] (PMID 28279894)
- the compound inhibits the reaction [[TNF protein co-treated with IL1B protein] results in decreased susceptibility to Formoterol Fumarate] (PMID 20061444)
- the compound inhibits the reaction [[TNF protein co-treated with IL1B protein] results in decreased susceptibility to Salmeterol Xinafoate] (PMID 20061444)
- the compound inhibits the reaction [[TNF protein co-treated with IL1B protein] results in decreased susceptibility to Terbutaline] (PMID 20061444)
- the compound inhibits the reaction [[TNF protein co-treated with IL1B protein] results in increased expression of PTGS2 mRNA] (PMID 20061444)
- the compound inhibits the reaction [Ozone results in increased expression of IL6 protein] (PMID 28279894)
- Progesterone promotes the reaction [the compound inhibits the reaction [Ozone results in increased expression of IL6 protein]] (PMID 28279894)
- the compound inhibits the reaction [Ozone results in increased phosphorylation of MAPK14 protein] (PMID 28279894)
- the compound inhibits the reaction [Benzo(a)pyrene results in increased expression of MYC mRNA] (PMID 15969944)
- [the compound co-treated with Glucose] binds to PPARA protein (PMID 18812576)
- the compound inhibits the reaction [Glucose inhibits the reaction [Palmitoyl Coenzyme A analog binds to PPARA protein]] (PMID 18812576)
- the compound promotes the reaction [LG 100268 promotes the reaction [T0901317 results in increased expression of STAR mRNA]] (PMID 23362264)
- the compound promotes the reaction [LG 100268 promotes the reaction [T0901317 results in increased expression of STAR protein]] (PMID 23362264)
- the compound promotes the reaction [T0901317 promotes the reaction [LG 100268 results in increased expression of STAR protein]] (PMID 23362264)
- the compound inhibits the reaction [Ozone results in increased expression of TGFB1 protein] (PMID 28279894)
- the compound inhibits the reaction [Ozone results in increased expression of TNF protein] (PMID 28279894)
- the compound inhibits the reaction [Benzo(a)pyrene results in increased expression of VEGFA mRNA] (PMID 15969944)
- the compound inhibits the reaction [Benzo(a)pyrene results in increased expression of VEGFA protein] (PMID 15969944)

Effects on cell and tissue processes:
- the compound inhibits the reaction [Ozone results in increased neutrophil extravasation], in Lung (PMID 28279894)
- the compound inhibits the reaction [Benzo(a)pyrene results in increased response to oxidative stress], in Lung (PMID 15969944)

Compound: Budesonide (MeSH D019819)
